A drug

[Properties]
Formula: C12H13N5O9S2. (C5H14NO)2
Exact mass: 643.2305
Mol weight: 643.74

[Efficacy]
Antibacterial

[Targets]
penicillin binding protein

[Pathways of the targets]
Peptidoglycan biosynthesis (ko00550)

[Class]
Antibacterial
DG01710  beta-Lactam antibiotic
DG01454  Monobactam
DG01804  Oxyimino beta-lactam

Name of this drug: Tigemonam dicholine (USAN)
KEGG drug D06144
Also called: Tigemen (TN)

[Classification]
Drug groups > Antibacterial > DG01710  beta-Lactam antibiotic > DG01454  Monobactam
Drug groups > Antibacterial > DG01804  Oxyimino beta-lactam
Antimicrobials > Antibacterials > Cell wall biosynthesis inhibitor, beta-lactam > Monobactam

[Comment]
beta-Lactam, monobactam

[Cross-references]
CAS: 102916-21-2
PubChem: 47207802
LigandBox: D06144
